Organism: Mus musculus
Source: MouseCyc (gene list; steps from MetaCyc)

Genes (16): Bcat1, Bcat2, Bckdha, Bckdhb, Dbt, Acad8, Echs1, Ehhadh, Hadha, Hibch, Hibadh, Aldh6a1, Pccb, Pcca, Mcee, Mmut

This is the pathway valine degradation

Identifier: PWY3DJ-86
